Ligand: GSTM2
Organism: Homo sapiens
Protein name: Glutathione S-transferase Mu 2

Receptors in cell-cell communication lists:
1. RYR2 (Ryanodine receptor 2): listed by CellTalkDB, LIANA consensus; PMID 22406107